Disease: Esophageal cancer
KEGG disease H00017
Category: Cancer

Esophageal cancer represents the 9th leading cancer in the world and is associated with a 5-year survival rate under 25%. The two main forms are squamous-cell carcinoma (ESCC) and adenocarcinoma (EAC). ESCC is the most frequent histological subtype in esophageal cancer, although the incidence of EAC is increasing faster than any other malignancy in the western world. Whereas ESCC can be attributed to alcohol and tobacco consumption, the most important risk factor for the development of EAC is duodenal-gastric-esophageal reflux. In the process of tumorigenesis at the cellular level, multiple genetic alterations are involved, including mutation of the p53 gene, amplification of cyclin D1 gene, among others.

## Genes
EGFR (overexpression) (epidermal growth factor receptor)
PTGS2 (overexpression) (prostaglandin-endoperoxide synthase 2)
NOS2 (increased expression) (nitric oxide synthase 2)
FAS (increased expression) (Fas cell surface death receptor)
CCND1 (amplification) (cyclin D1)
TP53 (tumor protein p53)
CDKN2A (cyclin dependent kinase inhibitor 2A)
RB1 (RB transcriptional corepressor 1)
APC (APC regulator of Wnt signaling pathway)
DCC (DCC netrin 1 receptor)
LZTS1 (leucine zipper tumor suppressor 1)
RNF6 (ring finger protein 6)
TGFBR2 (transforming growth factor beta receptor 2)
WWOX (WW domain containing oxidoreductase)

## Pathways
Cell cycle (hsa04110)
Cellular senescence (hsa04218)
IGSF CAM signaling (hsa04517)

## Networks
IgSF CAM signaling (nt06546)

## Drugs
Capecitabine
Floxuridine
Nivolumab
Pembrolizumab (PD-L1 expressed)
Pembrolizumab and berahyaluronidase alfa (express PD-L1)
Tislelizumab
Porfimer sodium

## Classification
Human diseases in ICD-11 classification > 02 Neoplasms > Malignant neoplasms, except primary neoplasms of lymphoid, haematopoietic, central nervous system or related tissues > Malignant neoplasms, stated or presumed to be primary, of specified sites, except of lymphoid, haematopoietic, central nervous system or related tissues > Malignant neoplasms of digestive organs > 2B70  Malignant neoplasms of oesophagus
Pathway-based classification of diseases > Cellular process > nt06546  IgSF CAM signaling

## Cross-references
ICD-11: 2B70
MeSH: D004938
OMIM: 133239

## References
Kuwano H et al. Genetic alterations in esophageal cancer. Surg Today 35:7-18 (2005) PMID:15622457 [EGFR, TP53, PTGS2, NOS2, CCND1, CDKN2A, RB1]
Wild CP and Hardie LJ. Reflux, Barrett's oesophagus and adenocarcinoma: burning questions. Nat Rev Cancer 3:676-84 (2003) PMID:12951586 [APC, CDKN2A, NOS2, RB1, PTGS2, TP53, RB1, EGFR, FAS]
McCabe ML and Dlamini Z. The molecular mechanisms of oesophageal cancer. Int Immunopharmacol 5:1113-30 (2005) PMID:15914317 [CCND1, TP53, RB1, CDKN2A, APC, WWOX, FAS]
Miyake S et al. Point mutations and allelic deletion of tumor suppressor gene DCC in human esophageal squamous cell carcinomas and their relation to metastasis. Cancer Res 54:3007-10 (1994) PMID:8187090 [DCC]
Ishii H et al. FEZ1/LZTS1 gene at 8p22 suppresses cancer cell growth and regulates mitosis. Proc Natl Acad Sci U S A 98:10374-9 (2001) PMID:11504921 [LZTS1]
Lo HS et al. Identification of somatic mutations of the RNF6 gene in human esophageal squamous cell carcinoma. Cancer Res 62:4191-3 (2002) PMID:12154016 [RNF6]
Tanaka S et al. A dominant negative mutation of transforming growth factor-beta receptor type II gene in microsatellite stable oesophageal carcinoma. Br J Cancer 82:1557-60 (2000) PMID:10789724 [TGFBR2]
Kuroki T et al. Genetic alterations of the tumor suppressor gene WWOX in esophageal squamous cell carcinoma. Cancer Res 62:2258-60 (2002) PMID:11956080 [WWOX]
